NPM3: innate immunity interactions
Curated in InnateDB. Organism: Homo sapiens.

EED interacts with NPM3 (physical association). anti bait coimmunoprecipitation, epithelial cell, prostate gland, PMID 24457600; affinity chromatography technology, PMID 24457600